Caption: The thymol biosynthetic pathway. A red star is placed above enzyme genes that have been identified in thymus.
Paper: Effect of Methyl Jasmonate on Thymol, Carvacrol, Phytochemical Accumulation, and Expression of Key Genes Involved in Thymol/Carvacrol Biosynthetic Pathway in Some Iranian Thyme Species. Farzad Kianersi, et al. Int J Mol Sci. 2021 Oct;22(20):11124. PMC8539593, F1
Pathway figure: Effect of Methyl Jasmonate on Thymol, Carvacrol, Phytochemical Accumulation, and Expression of Key Genes Involved in Thymol/Carvacrol Biosynthetic Pathway in Some Iranian Thyme Species
